2-hydroxyhexadecanoic acid
Sus scrofa, Comparative Toxicogenomics Database, MeSH C024707

Effects on cell and tissue processes:
- [deoxynivalenol affects regulation of cellular metabolic process] which results in decreased abundance of 2-hydroxyhexadecanoic acid, in Intestinal Mucosa, Cell Line (PMID 35307453)
